CTP biosynthesis via salvage pathway in Staphylococcus carnosus (strain TM300)

Class: Pyrimidine metabolism

Sub-pathway: CTP from cytidine
Step 1 of 3: Uridine kinase, gene udk (Sca_1223), UniProt B9DNJ4, EC 2.7.1.48
  uridine + ATP = UMP + ADP + H(+) [RHEA:16825]
  cytidine + ATP = CMP + ADP + H(+) [RHEA:24674]
  Location: Cytoplasm
  Evidence for the pathway: by sequence model
